Zinc Oxide
Mus musculus, Comparative Toxicogenomics Database, MeSH D015034

Zinc Oxide analog results in increased expression of mRNA:
- Bax, Ddit3, Hsp90b1, Hspa5, Pdia3, Xbp1 (PMID 25680694)
- Col3a1, Cxcl2, Hmox1, Il1b, Mmp2 (PMID 36100149)
- Ccl2, Cxcl1, Il6, Tnf (PMID 23352990)
- Atg10, Atg12, Atg5 (PMID 24614525)
- CXCL8, Gclm, Tgfb1 (PMID 35247504)
- Htr4, Sst, Sstr2 (PMID 36535435)

Zinc Oxide results in increased expression of mRNA:
- Bcl2, Cycs, Cyp1a1, Gli1, Gli2, Gli3, Hsd17b1, Mgmt, Ptch1, Smo, Vdac1 (PMID 33236829)
- Bax, Casp3, Hmox1, Mapk9, Slc30a1 (PMID 33599401)
- Dazl, Ddx4, Dppa3, Prdm1, Tert (PMID 33098963)

Zinc Oxide analog results in increased expression of protein:
- Bax, Becn1, Cdkn1a, Trp53 (PMID 24614525)
- Gclc, Gclm, Nfe2l2, Nqo1 (PMID 35247504)
- Cgas, Hmox1, Sting1 (PMID 36368621)
- Ccl2, Il10 (PMID 20851137)
- Ddit3, Gpt (PMID 25680694)
- Sqstm1, Txn1 (PMID 36535435)

Zinc Oxide results in increased expression of protein:
- Fos, Ifng, Il10, Il6, Jun, Nos2, Ptgs2, Tnf (PMID 24368203)
- Ache (PMID 33247493)
- Icam1 (PMID 22166487)

Zinc Oxide results in decreased expression of mRNA:
- Bcl2, Esr1, Pgr (PMID 33599401)
- Cat, Cyp11a1, Star (PMID 33236829)
- Nobox, Stra8 (PMID 33098963)

Zinc Oxide analog results in decreased expression of mRNA:
- Gclc, Gsr, Sod1, Tgfb1 (PMID 36100149)
- Bcl2 (PMID 25680694)

Zinc Oxide analog results in increased activity of protein:
- Casp12, Casp3, Casp9 (PMID 25680694)
- H2ax (PMID 24614525)

Zinc Oxide analog results in increased cleavage of protein:
- Casp3, Casp8, Casp9, Parp1 (PMID 24614525)

Zinc Oxide analog results in decreased phosphorylation of protein:
- Akt1, Mtor (PMID 24614525)

Zinc Oxide results in decreased activity of protein:
- Bche (PMID 27441385)
- Cat (PMID 33247493)

Zinc Oxide analog results in decreased expression of protein:
- Bcl2, Nfe2l2 (PMID 24614525)

Zinc Oxide analog results in decreased activity of protein:
- Cat, Gsr (PMID 24614525)

Zinc Oxide results in increased expression of:
- Cxcl9, Il1b (PMID 19897006)

Zinc Oxide analog results in increased phosphorylation of protein:
- Eif2ak3, Eif2s1 (PMID 25680694)

Zinc Oxide binds to protein:
- Alb (PMID 27441385)

Zinc Oxide affects the expression of mRNA:
- Bax (PMID 33236829)

Interactions in context:
- [Zinc Oxide results in increased abundance of Zinc] which results in increased phosphorylation of AKT1 protein (PMID 28115650)
- ALB protein promotes the reaction [Zinc Oxide binds to Dimethoate] (PMID 27441385)
- ALB protein results in increased susceptibility to Zinc Oxide (PMID 27441385)
- Zinc Oxide affects the splicing of and results in increased expression of ALDH3A1 mRNA (PMID 30500950)
- Zinc Oxide affects the splicing of and results in increased expression of APAF1 mRNA (PMID 30500950)
- Acetylcysteine inhibits the reaction [Zinc Oxide analog results in increased expression of ATG10 mRNA] (PMID 24614525)
- Acetylcysteine inhibits the reaction [Zinc Oxide analog results in increased expression of ATG12 mRNA] (PMID 24614525)
- Acetylcysteine inhibits the reaction [Zinc Oxide analog results in increased expression of ATG5 mRNA] (PMID 24614525)
- Acetylcysteine inhibits the reaction [Zinc Oxide analog results in increased expression of BECN1 protein] (PMID 24614525)
- Zinc Oxide affects the splicing of and affects the expression of BID mRNA (PMID 30500950)
- Zinc Oxide analog promotes the reaction [OVAL protein results in increased cleavage of CASP1 protein] (PMID 25127755)
- Acetylcysteine inhibits the reaction [Zinc Oxide analog results in increased cleavage of CASP3 protein] (PMID 24614525)
- MAP1LC3B mutant form inhibits the reaction [Zinc Oxide analog results in increased cleavage of CASP3 protein] (PMID 24614525)
- Zinc Oxide affects the splicing of and results in increased expression of CASP3 mRNA (PMID 30500950)
- Acetylcysteine inhibits the reaction [Zinc Oxide analog results in increased cleavage of CASP8 protein] (PMID 24614525)
- Acetylcysteine inhibits the reaction [Zinc Oxide analog results in increased cleavage of CASP9 protein] (PMID 24614525)
- Zinc Oxide promotes the reaction [Lipopolysaccharides results in decreased activity of CAT protein] (PMID 31804693)
- MYD88 mutant form inhibits the reaction [Zinc Oxide analog results in increased expression of CCL2 mRNA] (PMID 23352990)
- RU.521 inhibits the reaction [Zinc Oxide analog results in increased expression of CCL2 mRNA] (PMID 36368621)
- Zinc Oxide promotes the reaction [Lipopolysaccharides results in increased secretion of CCL2 protein] (PMID 31804693)
- RU.521 inhibits the reaction [Zinc Oxide analog results in increased expression of CGAS protein] (PMID 36368621)
- Zinc Oxide promotes the reaction [Lipopolysaccharides results in increased secretion of CSF2 protein] (PMID 31804693)
- MYD88 mutant form inhibits the reaction [Zinc Oxide analog results in increased expression of CXCL1 mRNA] (PMID 23352990)
- 1-(2-cyano-3,12-dioxooleana-1,9-dien-28-oyl) imidazole inhibits the reaction [Zinc Oxide analog results in increased expression of CXCL8 mRNA] (PMID 35247504)
- Zinc Oxide affects the splicing of and results in increased expression of DHCR7 mRNA (PMID 30500950)
- Zinc Oxide affects the splicing of and results in increased expression of EHHADH mRNA (PMID 30500950)
- Zinc Oxide affects the splicing of and results in increased expression of FAS mRNA (PMID 30500950)
- 1-(2-cyano-3,12-dioxooleana-1,9-dien-28-oyl) imidazole promotes the reaction [Zinc Oxide analog results in increased expression of GCLC protein] (PMID 35247504)
- NFE2L2 protein inhibits the reaction [Zinc Oxide analog results in decreased expression of GCLC mRNA] (PMID 36100149)
- Zinc Oxide affects the splicing of and results in increased expression of GCLC mRNA (PMID 30500950)
- [Zinc Oxide analog co-treated with 1-(2-cyano-3,12-dioxooleana-1,9-dien-28-oyl) imidazole] results in increased expression of GCLC mRNA (PMID 35247504)
- RU.521 inhibits the reaction [Zinc Oxide analog results in increased expression of GCLM protein] (PMID 36368621)
- [Vancomycin co-treated with Neomycin co-treated with Metronidazole] promotes the reaction [Zinc Oxide analog results in increased expression of GCLM protein] (PMID 36535435)
- Zinc Oxide affects the splicing of and results in increased expression of GCLM mRNA (PMID 30500950)
- [Zinc Oxide analog co-treated with 1-(2-cyano-3,12-dioxooleana-1,9-dien-28-oyl) imidazole] results in increased expression of GCLM protein (PMID 35247504)
- NFE2L2 protein inhibits the reaction [Zinc Oxide analog results in decreased expression of GSR mRNA] (PMID 36100149)
- Zinc Oxide affects the splicing of and affects the expression of GSR mRNA (PMID 30500950)
- Zinc Oxide affects the splicing of and results in increased expression of GSS mRNA (PMID 30500950)
- Acetylcysteine inhibits the reaction [Zinc Oxide analog results in increased activity of H2AX protein] (PMID 24614525)
- NFE2L2 protein inhibits the reaction [Zinc Oxide analog results in increased expression of HMOX1 mRNA] (PMID 36100149)
- RU.521 inhibits the reaction [Zinc Oxide analog results in increased expression of HMOX1 protein] (PMID 36368621)
- [Vancomycin co-treated with Neomycin co-treated with Metronidazole] promotes the reaction [Zinc Oxide analog results in increased expression of HMOX1 protein] (PMID 36535435)
- Zinc Oxide affects the splicing of and results in increased expression of HMOX1 mRNA (PMID 30500950)
- [Vancomycin co-treated with Neomycin co-treated with Metronidazole] promotes the reaction [Zinc Oxide results in increased expression of HTR4 mRNA] (PMID 36535435)
- Zinc Oxide analog promotes the reaction [OVAL protein results in increased expression of ICAM1 protein] (PMID 25127755)
- Zinc Oxide affects the splicing of and results in increased expression of IFNG mRNA (PMID 30500950)
- RU.521 inhibits the reaction [Zinc Oxide analog results in increased expression of IL1B mRNA] (PMID 36368621)
- Zinc Oxide analog promotes the reaction [OVAL protein results in increased expression of IL1B mRNA] (PMID 25127755)
- Zinc Oxide promotes the reaction [Lipopolysaccharides results in increased secretion of IL1B protein] (PMID 31804693)
- 1-(2-cyano-3,12-dioxooleana-1,9-dien-28-oyl) imidazole inhibits the reaction [Zinc Oxide analog results in increased expression of IL6 mRNA] (PMID 35247504)
- MYD88 mutant form inhibits the reaction [Zinc Oxide analog results in increased expression of IL6 mRNA] (PMID 23352990)
- Zinc Oxide affects the splicing of and results in increased expression of IL6 mRNA (PMID 30500950)
- Zinc Oxide promotes the reaction [Lipopolysaccharides results in increased secretion of IL6 protein] (PMID 31804693)
- Zinc Oxide analog promotes the reaction [OVAL protein results in increased expression of IRAK1 protein] (PMID 25127755)
- Zinc Oxide analog promotes the reaction [OVAL protein results in increased phosphorylation of LYN protein] (PMID 25127755)
- [Zinc Oxide results in increased abundance of Zinc] which results in increased phosphorylation of MAPK1 protein (PMID 28115650)
- [Zinc Oxide results in increased abundance of Zinc] which results in increased phosphorylation of MAPK3 protein (PMID 28115650)
- Zinc Oxide analog promotes the reaction [OVAL protein results in increased expression of MMP9 protein] (PMID 25127755)
- MYD88 mutant form inhibits the reaction [Zinc Oxide analog results in increased expression of TNF mRNA] (PMID 23352990)
- Zinc Oxide analog promotes the reaction [OVAL protein results in increased expression of MYD88 protein] (PMID 25127755)
- NFE2L2 protein inhibits the reaction [Zinc Oxide analog results in decreased expression of SOD1 mRNA] (PMID 36100149)
- NFE2L2 protein inhibits the reaction [Zinc Oxide analog results in decreased expression of TGFB1 mRNA] (PMID 36100149)
- NFE2L2 protein inhibits the reaction [Zinc Oxide analog results in increased expression of TNF mRNA] (PMID 36100149)
- Zinc Oxide affects the splicing of and results in increased expression of NFKB1 mRNA (PMID 30500950)
- Zinc Oxide affects the splicing of and results in decreased expression of NFKB2 mRNA (PMID 30500950)
- Zinc Oxide affects the splicing of and results in increased expression of NQO1 mRNA (PMID 30500950)
- [Zinc Oxide analog co-treated with 1-(2-cyano-3,12-dioxooleana-1,9-dien-28-oyl) imidazole] results in increased expression of NQO1 mRNA (PMID 35247504)
- [Zinc Oxide analog co-treated with 1-(2-cyano-3,12-dioxooleana-1,9-dien-28-oyl) imidazole] results in increased expression of NQO1 protein (PMID 35247504)
- Zinc Oxide analog promotes the reaction [OVAL protein results in increased expression of PTGS2 protein] (PMID 25127755)
- Zinc Oxide analog promotes the reaction [OVAL protein results in increased expression of TLR1 mRNA] (PMID 25127755)
- Zinc Oxide analog promotes the reaction [OVAL protein results in increased expression of TLR2 mRNA] (PMID 25127755)
- Zinc Oxide analog promotes the reaction [OVAL protein results in increased expression of TLR2 protein] (PMID 25127755)
- Zinc Oxide analog promotes the reaction [OVAL protein results in increased expression of TLR4 mRNA] (PMID 25127755)
- Zinc Oxide analog promotes the reaction [OVAL protein results in increased expression of TLR4 protein] (PMID 25127755)
- Zinc Oxide analog promotes the reaction [OVAL protein results in increased expression of TLR6 mRNA] (PMID 25127755)
- Zinc Oxide analog promotes the reaction [OVAL protein results in increased expression of TLR6 protein] (PMID 25127755)
- Zinc Oxide analog promotes the reaction [OVAL protein results in increased expression of TRAF6 protein] (PMID 25127755)
- Zinc Oxide analog promotes the reaction [OVAL protein results in increased phosphorylation of SYK protein] (PMID 25127755)
- Acetylcysteine inhibits the reaction [Zinc Oxide analog results in increased cleavage of PARP1 protein] (PMID 24614525)
- Zinc Oxide affects the splicing of and results in increased expression of PTGS1 mRNA (PMID 30500950)
- Zinc Oxide affects the splicing of and affects the expression of PTGS2 mRNA (PMID 30500950)
- Zinc Oxide affects the splicing of and results in increased expression of RAD51 mRNA (PMID 30500950)
- Zinc Oxide affects the splicing of and results in increased expression of RIPK2 mRNA (PMID 30500950)
- Zinc Oxide affects the splicing of and results in decreased expression of SLC11A2 mRNA (PMID 30500950)
- [Vancomycin co-treated with Neomycin co-treated with Metronidazole] promotes the reaction [Zinc Oxide analog results in increased expression of SQSTM1 protein] (PMID 36535435)
- Zinc Oxide affects the splicing of and results in increased expression of SRXN1 mRNA (PMID 30500950)
- [Vancomycin co-treated with Neomycin co-treated with Metronidazole] promotes the reaction [Zinc Oxide results in increased expression of SST mRNA] (PMID 36535435)
- [Vancomycin co-treated with Neomycin co-treated with Metronidazole] promotes the reaction [Zinc Oxide results in increased expression of SSTR2 mRNA] (PMID 36535435)
- RU.521 inhibits the reaction [Zinc Oxide analog results in increased expression of STING1 protein] (PMID 36368621)
- 1-(2-cyano-3,12-dioxooleana-1,9-dien-28-oyl) imidazole inhibits the reaction [Zinc Oxide analog results in increased expression of TGFB1 mRNA] (PMID 35247504)
- RU.521 inhibits the reaction [Zinc Oxide analog results in increased expression of TNF mRNA] (PMID 36368621)
- Zinc Oxide affects the splicing of and results in increased expression of TRAF6 mRNA (PMID 30500950)
- [Vancomycin co-treated with Neomycin co-treated with Metronidazole] promotes the reaction [Zinc Oxide analog results in increased expression of TXN1 protein] (PMID 36535435)
- Zinc Oxide affects the splicing of and affects the expression of TXNRD1 mRNA (PMID 30500950)

Effects on cell and tissue processes:
- Acetylcysteine inhibits the reaction [Zinc Oxide analog results in increased apoptotic process], in Peritoneal Cavity, Macrophages, Cells, Cultured (PMID 24614525)
- Zinc Oxide analog results in increased apoptotic process, in Peritoneal Cavity, Macrophages, Cells, Cultured (PMID 24614525)
- Zinc Oxide analog results in increased autophagosome assembly, in Peritoneal Cavity, Macrophages, Cells, Cultured (PMID 24614525)
- Zinc Oxide analog promotes the reaction [[OVAL protein results in increased inflammatory response to antigenic stimulus] which results in increased cAMP-mediated signaling], in Macrophages (PMID 25127755)
- Phosphates promotes the reaction [Zinc Oxide analog results in increased cell death], in 3T3 Cells (PMID 24362007)
- Zinc Oxide analog results in increased cell death, in 3T3 Cells (PMID 24362007)
- Zinc Oxide results in increased cell death, in Embryo, Mammalian, Fibroblasts, Cells, Cultured (PMID 18756589)
- Zinc Oxide analog results in decreased cell redox homeostasis, in Lung (PMID 35247504)
- [Zinc Oxide analog results in decreased cell redox homeostasis] which results in decreased abundance of Antioxidants, in Lung (PMID 35247504)
- Zinc Oxide analog results in increased cellular lipid catabolic process, in Peritoneal Cavity, Macrophages, Cells, Cultured (PMID 24614525)
- Zinc Oxide promotes the reaction [Lipopolysaccharides results in increased cellular response to oxidative stress], in Lung (PMID 31804693)
- Zinc Oxide promotes the reaction [[Lipopolysaccharides results in increased cellular response to oxidative stress] which results in increased abundance of Malondialdehyde], in Lung (PMID 31804693)
- Zinc Oxide results in decreased creatinine metabolic process, in Serum (PMID 33236829)
- [Zinc Oxide results in decreased creatinine metabolic process] which results in increased abundance of Creatinine, in Serum (PMID 33236829)
- Zinc Oxide promotes the reaction [Dimethoate results in increased detection of oxidative stress], in Liver (PMID 27441385)
- Zinc Oxide affects dicarboxylic acid metabolic process, in Serum (PMID 33236829)
- [Zinc Oxide affects dicarboxylic acid metabolic process] which affects the abundance of Bilirubin, in Serum (PMID 33236829)
- Zinc Oxide results in increased dopamine metabolic process, in Hippocampus (PMID 33247493)
- [Zinc Oxide results in increased dopamine metabolic process] which results in increased abundance of Dopamine, in Hippocampus (PMID 33247493)
- Zinc Oxide analog promotes the reaction [[OVAL protein results in increased inflammatory response to antigenic stimulus] which results in increased eosinophil extravasation], in Intestines, Peyer's Patches, Eosinophils (PMID 25127755)
- Zinc Oxide affects ERK1 and ERK2 cascade, in Macrophages, Cells, Cultured (PMID 24368203)
- Zinc Oxide analog results in decreased glutathione biosynthetic process, in Peritoneal Cavity, Macrophages, Cells, Cultured (PMID 24614525)
- Zinc Oxide analog results in decreased glutathione biosynthetic process, in Liver (PMID 25680694)
- Zinc Oxide results in decreased glutathione biosynthetic process, in Embryo, Mammalian, Fibroblasts, Cells, Cultured (PMID 18756589)
- Zinc Oxide results in increased glutathione derivative biosynthetic process, in Hippocampus (PMID 33247493)
- Zinc Oxide analog results in decreased glutathione peroxidase activity, in Peritoneal Cavity, Macrophages, Cells, Cultured (PMID 24614525)
- Zinc Oxide analog results in decreased glutathione transferase activity, in Peritoneal Cavity, Macrophages, Cells, Cultured (PMID 24614525)
- Zinc Oxide affects inflammatory response, in Macrophages, Cells, Cultured (PMID 24368203)
- Zinc Oxide affects JNK cascade, in Macrophages, Cells, Cultured (PMID 24368203)
- Zinc Oxide results in increased lipid catabolic process, in Embryo, Mammalian, Fibroblasts, Cells, Cultured (PMID 18756589)
- Zinc Oxide analog results in increased lipid oxidation, in Lung (PMID 35247504)
- [Zinc Oxide analog results in increased lipid oxidation] which results in increased abundance of Malondialdehyde, in Lung (PMID 35247504)
- Zinc Oxide results in increased lipid oxidation, in Hippocampus (PMID 33247493)
- [Zinc Oxide results in increased lipid oxidation] which results in increased abundance of Malondialdehyde, in Hippocampus (PMID 33247493)
- Zinc Oxide analog results in increased lymphocyte migration, in Lung, Bronchioles (PMID 23352990)
- Zinc Oxide analog results in increased membrane lipid catabolic process, in Cerebral Cortex (PMID 36535435)
- RU.521 inhibits the reaction [Zinc Oxide analog results in increased negative regulation of ATP biosynthetic process], in Lung (PMID 36368621)
- Zinc Oxide analog results in increased negative regulation of ATP biosynthetic process, in Lung (PMID 36368621)
- Zinc Oxide results in increased negative regulation of estrogen secretion, in Serum (PMID 33599401)
- Zinc Oxide results in increased negative regulation of glutathione peroxidase activity, in Hippocampus (PMID 33247493)
- Zinc Oxide results in increased negative regulation of organ growth, in Testis (PMID 33236829)
- Zinc Oxide results in increased negative regulation of progesterone secretion, in Serum (PMID 33599401)
- Zinc Oxide promotes the reaction [Lipopolysaccharides results in increased negative regulation of superoxide dismutase activity], in Lung (PMID 31804693)
- Zinc Oxide results in increased negative regulation of superoxide dismutase activity, in Hippocampus (PMID 33247493)
- Zinc Oxide results in increased norepinephrine metabolic process, in Hippocampus (PMID 33247493)
- [Zinc Oxide results in increased norepinephrine metabolic process] which results in increased abundance of Norepinephrine, in Hippocampus (PMID 33247493)
- Zinc Oxide affects p38MAPK cascade, in Macrophages, Cells, Cultured (PMID 24368203)
- Zinc Oxide affects phosphatidylinositol 3-kinase signaling, in Macrophages, Cells, Cultured (PMID 24368203)
- Zinc Oxide promotes the reaction [Lipopolysaccharides results in increased positive regulation of apoptotic process], in Lung (PMID 31804693)
- Zinc Oxide results in increased positive regulation of apoptotic process, in Uterus (PMID 33599401)
- Zinc Oxide results in increased positive regulation of apoptotic process, in Ovary (PMID 33236829)
- [Zinc Oxide results in increased abundance of Zinc] which results in increased positive regulation of cell population proliferation, in Microglia, Cell Line (PMID 28115650)
- 1-(2-cyano-3,12-dioxooleana-1,9-dien-28-oyl) imidazole inhibits the reaction [Zinc Oxide analog results in increased positive regulation of cellular extravasation], in Lung, Macrophages (PMID 35247504)
- Zinc Oxide analog results in increased positive regulation of cellular extravasation, in Lung, Macrophages (PMID 35247504)
- Zinc Oxide analog results in increased positive regulation of cellular extravasation, in Lung, Neutrophils (PMID 35247504)
- Zinc Oxide affects positive regulation of cytokine production involved in inflammatory response, in Macrophages, Cells, Cultured (PMID 24368203)
- Zinc Oxide promotes the reaction [Lipopolysaccharides results in increased positive regulation of cytokine production involved in inflammatory response], in Lung (PMID 31804693)
- Zinc Oxide results in increased positive regulation of cytolysis, in Ovary, Germ Cells, Cells, Cultured (PMID 33098963)
- 1-(2-cyano-3,12-dioxooleana-1,9-dien-28-oyl) imidazole inhibits the reaction [Zinc Oxide analog results in increased positive regulation of inflammatory response], in Lung (PMID 35247504)
- Zinc Oxide analog results in increased positive regulation of inflammatory response, in Lung (PMID 35247504)
- Zinc Oxide affects positive regulation of interleukin-10 production, in Macrophages, Cells, Cultured (PMID 24368203)
- Zinc Oxide affects positive regulation of interleukin-17 production, in Macrophages, Cells, Cultured (PMID 24368203)
- Zinc Oxide affects positive regulation of interleukin-6 production, in Macrophages, Cells, Cultured (PMID 24368203)
- Zinc Oxide results in increased positive regulation of leukocyte proliferation, in Blood, Lymphocytes (PMID 33599401)
- Zinc Oxide results in increased positive regulation of leukocyte proliferation, in Blood, Monocytes (PMID 33599401)
- Zinc Oxide results in increased positive regulation of leukocyte proliferation, in Blood, Neutrophils (PMID 33599401)
- Zinc Oxide results in increased positive regulation of neuron death, in Hippocampus, Pyramidal Cells (PMID 33247493)
- Zinc Oxide affects positive regulation of phagocytosis, in Macrophages, Cells, Cultured (PMID 24368203)
- 1-(2-cyano-3,12-dioxooleana-1,9-dien-28-oyl) imidazole inhibits the reaction [Zinc Oxide analog results in increased positive regulation of protein secretion], in Lung (PMID 35247504)
- Zinc Oxide analog results in increased positive regulation of protein secretion, in Lung (PMID 35247504)
- Zinc Oxide results in increased positive regulation of reactive oxygen species biosynthetic process, in Ovary, Germ Cells, Cells, Cultured (PMID 33098963)
- Zinc Oxide results in increased positive regulation of reactive oxygen species biosynthetic process, in Hippocampus (PMID 33247493)
- Zinc Oxide affects positive regulation of tumor necrosis factor production, in Macrophages, Cells, Cultured (PMID 24368203)
- Zinc Oxide affects positive regulation of type II interferon production, in Macrophages, Cells, Cultured (PMID 24368203)
- Zinc Oxide affects Ras protein signal transduction, in Macrophages, Cells, Cultured (PMID 24368203)
- Zinc Oxide affects reactive nitrogen species metabolic process, in Macrophages, Cells, Cultured (PMID 24368203)
- Zinc Oxide results in increased reactive oxygen species biosynthetic process, in Embryo, Mammalian, Fibroblasts, Cells, Cultured (PMID 18756589)
- Zinc Oxide analog results in increased reactive oxygen species metabolic process, in Peritoneal Cavity, Macrophages, Cells, Cultured (PMID 24614525)
- Zinc Oxide results in decreased superoxide dismutase activity, in Embryo, Mammalian, Fibroblasts, Cells, Cultured (PMID 18756589)
- Zinc Oxide results in decreased urate metabolic process, in Serum (PMID 33236829)
- [Zinc Oxide results in decreased urate metabolic process] which results in increased abundance of Urea, in Serum (PMID 33236829)
- Zinc Oxide results in decreased visual learning (PMID 33247493)
- Zinc Oxide results in decreased zinc ion homeostasis, in Brain (PMID 33247493)
- Zinc Oxide results in decreased zinc ion homeostasis, in Plasma (PMID 33247493)
- Zinc Oxide results in decreased zinc ion homeostasis, in Uterus (PMID 33236829)
- Zinc Oxide results in decreased zinc ion homeostasis, in Ovary (PMID 33236829)
- Zinc Oxide results in decreased zinc ion homeostasis, in Testis (PMID 33236829)
- [Zinc Oxide results in decreased zinc ion homeostasis] which results in increased abundance of Zinc, in Brain (PMID 33247493)
- [Zinc Oxide results in decreased zinc ion homeostasis] which results in increased abundance of Zinc, in Plasma (PMID 33247493)
- [Zinc Oxide results in decreased zinc ion homeostasis] which results in increased abundance of Zinc, in Uterus (PMID 33236829)
- [Zinc Oxide results in decreased zinc ion homeostasis] which results in increased abundance of Zinc, in Ovary (PMID 33236829)
- [Zinc Oxide results in decreased zinc ion homeostasis] which results in increased abundance of Zinc, in Testis (PMID 33236829)
